Relations of Homo sapiens Aloe emodin in Comparative Toxicogenomics Database, through Pathway Commons

Aloe emodin is produced from chrysophanol.